Homeodomain-interacting protein kinase 2 (gene HIPK2, UniProt Q9H2X6, HMDBP09471, locus 7q32-q34); also called hHIPk2

Organism: Homo sapiens
Type: enzyme
EC: 2.7.11.1
Location: Nucleus; Cytoplasm; PML body
General function: Involved in protein kinase activity
Specific function: Protein kinase acting as a corepressor of several transcription factors, including SMAD1 and POU4F1/Brn3a and probably NK homeodomain transcription factors. Inhibits cell growth and promotes apoptosis. Involved in transcriptional activation of TP53 and TP73. Phosphorylation of TP53 may be mediated by a TP53-HIPK2-AXIN1 complex. In response to TGFB, cooperates with DAXX to activate JNK. Phosphorylates the antiapoptotic factor CTBP1 and promotes its proteasomal degradation. In the Wnt/beta-catenin signaling pathway acts as an intermediate kinase between TAK1 and NLK to promote the proteasomal degradation of MYB. Phosphorylates CBX4 upon DNA damage and promotes its E3 SUMO-protein ligase activity. PML, HIPK2 and FBXO3 may act synergically to activate p53/TP53-dependent transactivation
Domains: Pkinase (PF00069)

Associated metabolites
Adenosine triphosphate; ADP

Gene Ontology
Function: protein serine/threonine kinase activity; protein kinase activity; binding; atp binding; adenyl ribonucleotide binding; adenyl nucleotide binding; purine nucleoside binding; nucleoside binding; kinase activity; transferase activity, transferring phosphorus-containing groups; transferase activity; catalytic activity
Process: cellular metabolic process; phosphorus metabolic process; phosphate metabolic process; phosphorylation; metabolic process; protein amino acid phosphorylation

References
PMID 19369195, PMID 18809579, PMID 18083107, PMID 12853948, PMID 19534553, PMID 17344846, PMID 11925430, PMID 11740489, PMID 12851404, PMID 12220523, PMID 11267674, PMID 11032752, PMID 11798164, PMID 12907596, PMID 14678985, PMID 12874272, PMID 16253240, PMID 17018294